Regulation of cartilage development enabled by kmt2d Drer
Organism: Danio rerio
Type: Gene Ontology causal activity model
Gene products: kmt2d

Activities:
1. activity of kmt2d [PMID 38263533]
   is causally upstream of or within regulation of cartilage development [PMID 38263533]